rno-miR-152-5p
Rattus norvegicus, miRTarBase

Content: experimentally tested microRNA to target interactions; genes are those of the organism named

Repressed targets with strong evidence (1):
- Atg14 (autophagy related 14): Luciferase reporter assay, Western blotting, qRT-PCR (site CAGAACC); PMID 35883156
